PFAS in Dutch population
Homo sapiens pathway, WikiPathways WP5579
Classified as: testicular germ cell cancer; testicular cancer; cancer pathway

A recent study by the Dutch RIVM found that across The Netherlands seven PFAS are found in every tested human, with an additional nine found in at least 10% of the population. Three of these PFAS were found to be associated to cancer.

 PFOS, PFHxS, and PFOA were found to be significantly positively associated with testicular germ cell tumors (TGCT) among U.S. Air Force servicemen [PMID:37458713 ]. Data from a 2-year bioassay study on rats did not support a PFOS-related effect on testicular tumors, while serum PFOS concentrations were much higher in magnitude compared to levels reported in the former study [PMID:37751326]. This last study focussed on Leydig cell tumors (LCTs), which were described to not be comparable to TGCT [PMID:38099920]. Furthermore, the animal model used in that study (Sprague-Dawley rats) for assessing environmental risk factors of human LCTs is questionable due to mechanistic differences in carcinogenesis as well as  incidence rate of spontaneous LCTs [PMID:38099920]. This literary discussion concluded with another article, suggesting that the data collected on rats was not directly translational to humans, but should be included to obtain a full view of the potential effects of PFAS compounds [PMID:38099921].


Also drawn, without a connecting line: PFOA; PFPeA; PFNA; PFHpA; PFDA; PFDoDA; PFUnDA; PFBS; PFHxS; PFPeS; PFHpS; 8:2 FTS; PFOS; MeFOSAA; EtFOSAA; 9Cl-PF3ONS

Metabolites: PFPeA, PFHpA, PFOA, PFNA, PFDA, PFUnDA, PFHxS, PFHpS, PFOS, PFDoDA, PFBS, PFPeS, 8:2 FTS, MeFOSAA, EtFOSAA, 9Cl-PF3ONS

Diagram labels: Found in 100% of the tested population; Found in 10-99% of the tested population
Notes on components:
- PFOA: perfluorooctanoic acid
- PFHxS: perfluorohexanesulfonic acid
- PFOS: perfluorooctanesulfonic acid
Literature for components:
- PFOA: PMID 37458713
- PFHxS: PMID 37458713
- PFOS: PMID 37458713, 37751326, 38099920, 38099921
References:
- (2025) PFAS in the blood of the Dutch population RIVM. DOI 10.21945/RIVM-2025-0094
- Olsen GW et al. (2023) Response to "Comment on 'Comment on "A Nested Case-Control Study of Serum Per- and Polyfluoroalkyl Substances and Testicular Germ Cell Tumors among U.S. Air Force Servicemen"'". Environ Health Perspect. PMID 38099921
- Olsen GW et al. (2023) Comment on "A Nested Case-Control Study of Serum Per- and Polyfluoroalkyl Substances and Testicular Germ Cell Tumors among U.S. Air Force Servicemen". Environ Health Perspect. PMID 37751326
- Purdue MP et al. (2023) A Nested Case-Control Study of Serum Per- and Polyfluoroalkyl Substances and Testicular Germ Cell Tumors among U.S. Air Force Servicemen. Environ Health Perspect. PMID 37458713
- Shioda T et al. (2023) Comment on "Comment on 'A Nested Case-Control Study of Serum Per- and Polyfluoroalkyl Substances and Testicular Germ Cell Tumors among U.S. Air Force Servicemen'". Environ Health Perspect. PMID 38099920